Caption: Dopamine substrates that are commonly quantified in humans in vivo using PET/SPECT. A schematic representation of a dopaminergic synapse at an axon terminal in the striatum. The soma of the neuron projecting to the striatum is located in the midbrain. The last two steps of the dopamine synthesis pathway are depicted (blue): tyrosine hydroxylase (TH) converts tyrosine to L-DOPA, which is then converted to dopamine by aromatic L-amino acid decarboxylase (AAAD). Dopamine is packed in vesicles for both tonic and phasic release. Phasic release (green) is triggered by action potentials and can be stimulated by a challenge such as amphetamine, food intake, or food stimuli. Dopamine transmits signals from the pre- to the postsynaptic neuron by binding to postsynaptic receptors (yellow) and activating a cascade of events in the postsynaptic neuron. D1, D2 and D3 receptors are depicted. Due to the nature of most radiotracers that target dopamine receptors, i.e., they compete for binding with endogenous dopamine, dopamine release is derived from contrasting binding of the tracer before and after a dopamine challenge. After release, dopamine is transported back into the presynaptic neuron by means of dopamine transporters (DAT, purple). For each domain, common radiotracers are listed on the right. [11C]-NMB: Carbon-11-labeled N-methyl benperidol, [123I]-IBZM: Iodine-123-labeled iodobenzamide, [11C]-Raclopride: Carbon-11-labeled raclopride, [11C]-(+)-PHNO: Carbon-11-labeled (+)-4-propyl-9-hydroxynaphthoxazine, [18F]-FDOPA: Fluorine-18-labeled L-dihydroxyphenylalanine, [18F]-FMT: Fluorine-18-labeled Fluoro-L-m-tyrosine, [18F]-/[123I]-FP-CIT: Fluorine-18-labeled/Iodine-123-labeled ioflupane, [123I]-PE21: Iodine-123-labeled N-(3-iodoprop-2E-enyl)-2-b-carbomethoxy-3b-(4-methylphenyl) nortropane, [99mTc]-TRODAT-1: Technetium-99m-labeled Tropane for imaging Dopamine Transporters, [123I]-nor-β-CIT: Iodine-123-labeled 2beta-carbomethoxy-3beta-(4-iodophenyl)nortropane.
Paper: Molecular Imaging of Central Dopamine in Obesity: A Qualitative Review across Substrates and Radiotracers. Lieneke Katharina Janssen, et al. Brain Sci. 2022 Apr;12(4):486. PMC9031606, F1
Pathway figure: Molecular Imaging of Central Dopamine in Obesity: A Qualitative Review across Substrates and Radiotracers
